Reaction: 2 H+ + 2 NADPH + 1-Phenylisatin <-> 2 NADP+ + 1-Phenylindole-2,3-diol (SABIO-RK)
MetaNetX Reaction: MNXR131733

Mus musculus: 3(or 17)alpha-hydroxysteroid dehydrogenase (EC 1.1.1.209), Akr1c21 (Q91WR5). Source: Characterization of two isoforms of mouse 3(17)alpha-hydroxysteroid dehydrogenases of the aldo-keto reductase family (PMID 15577209).
  NADPH + 1-Phenylisatin + H+ => 1-Phenylindole-2,3-diol + NADP+; tissue kidney; rate law Michaelis-Menten; recombinant; pH 7, 25 °C; kcat 0.5333 s^-1, kcat/Km(1-Phenylisatin) 2.667e+05 M^-1 s^-1, concentration(NADPH) 0.0001 M, Km(1-Phenylisatin) 2e-06 M
  1-Phenylisatin + H+ + NADPH => 1-Phenylindole-2,3-diol + NADP+; tissue kidney; rate law Michaelis-Menten; recombinant; pH 7, 25 °C; kcat/Km(1-Phenylisatin) 3e+05 M^-1 s^-1, kcat 0.5833 s^-1, Km(1-Phenylisatin) 1.9e-06 M, concentration(NADPH) 0.0001 M